Pathway figure: Angiopoietin (Ang)/Tie2 pathway and its role in vascular remodeling
Paper: Profile of trebananib (AMG386) and its potential in the treatment of ovarian cancer. Michalis Liontos, et al. Onco Targets Ther. 2014;7:1837-1845. PMC4199819, F1

Caption: Angiopoietin (Ang)/Tie2 pathway and its role in vascular remodeling. Ang1 binding to the Tie2 receptor activates prosurvival pathways, decreases endothelial cell permeability, and stabilizes vessels by recruiting pericytes. Ang2 acts antagonistically to the Ang1/Tie2 binding, promoting sprouting angiogenesis through facilitating vascular endothelial growth factor-dependent proangiogenic pathways.
